# Paraquat-inducible protein B (pqiB, b0951, UniProt P43671)

Organism: Escherichia coli K-12 MG1655
General function: plasma membrane

## Gene Ontology
Function: integral component of membrane; plasma membrane